Sodium-independent sulfate anion transporter (gene SLC26A11, UniProt Q58DD2, BMDBP01350)

Organism: Bos taurus
Type: enzyme
General function: Involved in anion exchanger activity
Specific function: Exhibits sodium-independent sulfate anion transporter activity that may cooperate with SLC26A2 to mediate DIDS-sensitive sulfate uptake into high endothelial venules endothelial cells (HEVEC).

Associated metabolites:
Sulfate